Pathway figure: Catalpol-pretreated MMCs alleviate cisplatin-induced acute kidney injury through multiple pathways by promoting VEGF-A secretion
Paper: Pretreatment of metanephric mesenchymal cells with catalpol mitigates acute kidney injury through VEGF-A secretion via multiple mechanisms. Pengcheng Ji, et al. Stem Cell Res Ther. 2026;17(NA). PMC13151338, F10
Possible Homo sapiens genes, matched automatically to the figure's text: WNT3A, VEGFA, STAT3, TEC
Possible Mus musculus genes, matched automatically to the figure's text: Wnt3a, Vegfa, Stat3, Tec

Caption: Catalpol-pretreated MMCs alleviate cisplatin-induced acute kidney injury through multiple pathways by promoting VEGF-A secretion. Catalpol-pretreated MMCs activate the canonical Wnt pathway, increasing the synthesis and secretion of VEGF-A. VEGF-A acts on VEGFR2 in renal tubular epithelial cells, mitigating inflammation, oxidative stress, and necroptosis by activating the p38 signaling pathway and suppressing STAT3 signaling, thereby alleviating cisplatin-induced acute kidney injury
